Relations of Homo sapiens VAMP1 in PANTHER, through Pathway Commons
These relations were computed from reaction records, so a cited paper may support only one of the underlying steps.

VAMP1 catalyses a step that follows the step catalysed by SLC18A1; SLC18A2.
VAMP1 catalyses a step that precedes the step catalysed by ACHE; BCHE; SLC6A4.